HBOT affects gene expression in the Nrf2 Pathway
Hyperbaric oxygen induces a cytoprotective and angiogenic response in human microvascular endothelial cells. Cassandra A. Godman, et al. Cell Stress Chaperones. 2010 Jul;15(4):431-442. PMC3082642, Fig. 3

HBOT affects gene expression in the Nrf2 Pathway. Ingenuity Pathway Analysis predicted the Nrf2-mediated oxidative stress response pathway as having significantly changed gene expression for both time points. Molecules are divided into right (HBOT-0 h) and left (HBOT-24 h) halves. Red color indicates up-regulation, green indicates down-regulation, and white indicates no change in comparison to control

Text mining of the figure suggests these Homo sapiens genes: JUN, ATR, HERPUD1
